MNXR135291: Dolichyl-phosphate-D-mannose:protein O-D-mannosyltransferase

Reaction: dolichyl phosphate + 3-O-(alpha-D-Mannosyl)-L-serinyl-[protein] = Protein + dolichyl beta-D-mannosyl phosphate
Not balanced or not checked.
Compounds:
- dolichyl phosphate (MNXM1107957; chebi:16214), C25H45O4P, charge 0, SMILES CC(C)=CCC/C(C)=C/CC/C(C)=C/CC/C(C)=C\CCC(C)CCOP(=O)(O)O
- 3-O-(alpha-D-Mannosyl)-L-serinyl-[protein] (MNXM7606; keggC:C02863), C10H16N2O8*2, charge 0, SMILES [*]NC(=O)[C@H](CO[C@H]1O[C@H](CO)[C@@H](O)[C@H](O)[C@@H]1O)NC([*])=O
- Protein (MNXM733324; seedM:cpd11463)
- dolichyl beta-D-mannosyl phosphate (MNXM733595; chebi:17624), C31H55O9P, charge 0, SMILES CC(C)=CCC/C(C)=C/CC/C(C)=C/CC/C(C)=C\CCC(C)CCOP(=O)(O)O[C@@H]1O[C@H](CO)[C@@H](O)[C@H](O)[C@@H]1O
EC numbers: 2.4.1.109 (dolichyl-phosphate-mannose--protein mannosyltransferase)

The same reaction in each source database:
- ModelSEED rxn06575 (Dolichyl-phosphate-D-mannose:protein O-D-mannosyltransferase): Protein + Dolichyl phosphate D-mannose = H+ + Dolichyl phosphate + O-D-Mannosylprotein
